One subsystem of OptFlux repository model iHZ565, a genome-scale metabolic model of Sinorhizobium meliloti 1021: 14 reactions and 21 genes.

1. ATP phosphoribosyltransferase reversible, EC 2.4.2.17
   ATP + 5-Phospho-alpha-D-ribose 1-diphosphate ⇌ Diphosphate + 1-(5-Phosphoribosyl)-ATP  (cytosol)
   Genes: SMc00917

2. phosphoribosyl-ATP pyrophosphatase, EC 3.6.1.31
   H2O + 1-(5-Phosphoribosyl)-ATP → H+ + Diphosphate + 1-(5-Phosphoribosyl)-AMP  (cytosol)
   Genes: SMc02568

3. phosphoribosyl-AMP cyclohydrolase, EC 3.5.4.19
   H2O + 1-(5-Phosphoribosyl)-AMP → 1-(5-Phosphoribosyl)-5-[(5-phosphoribosylamino)methylideneamino]imidazole-4-carboxamide  (cytosol)
   Genes: SMc01004

4. 1-(5-phosphoribosyl)-5-[(5-phosphoribosylamino)methylideneamino)imidazole-4-carboxamide isomerase (irreversible), EC 5.3.1.16
   1-(5-Phosphoribosyl)-5-[(5-phosphoribosylamino)methylideneamino]imidazole-4-carboxamide → 5-[(5-phospho-1-deoxyribulos-1-ylamino)methylideneamino]-1-(5-phosphoribosyl)imidazole-4-carboxamide  (cytosol)
   Genes: SMc02570

5. Imidazole-glycerol-3-phosphate synthase, EC 4.1.3.-
   L-Glutamine + 5-[(5-phospho-1-deoxyribulos-1-ylamino)methylideneamino]-1-(5-phosphoribosyl)imidazole-4-carboxamide → 5-Amino-1-(5-Phospho-D-ribosyl)imidazole-4-carboxamide + D-erythro-1-(Imidazol-4-yl)glycerol 3-phosphate + L-Glutamate + H+  (cytosol)
   Genes: (SMc02569) and (SMc02572)

6. imidazoleglycerol-phosphate dehydratase, EC 4.2.1.19
   D-erythro-1-(Imidazol-4-yl)glycerol 3-phosphate → H2O + 3-(Imidazol-4-yl)-2-oxopropyl phosphate  (cytosol)
   Genes: SMc02574

7. histidinol-phosphate transaminase reversible, EC 2.6.1.9
   L-Glutamate + 3-(Imidazol-4-yl)-2-oxopropyl phosphate ⇌ 2-Oxoglutarate + L-Histidinol phosphate  (cytosol)
   Genes: (SMa0387) or (SMc00710) or (SMc02393) or (SMc03885)

8. histidinol-phosphatase, EC 3.1.3.15
   H2O + L-Histidinol phosphate → L-Histidinol + Phosphate  (cytosol)
   Genes: SMa0483

9. histidinol dehydrogenase, EC 1.1.1.23
   H2O + L-Histidinol + 2 Nicotinamide adenine dinucleotide → 3 H+ + L-Histidine + 2 Nicotinamide adenine dinucleotide - reduced  (cytosol)
   Genes: (SMa0398) or (SMc02307)

10. Histidyl-tRNA synthetase, EC 6.1.1.21
   ATP + L-Histidine + tRNA(His) → AMP + L-Histidyl-tRNA(His) + Diphosphate  (cytosol)
   Genes: SMc00919

11. histidase, EC 4.3.1.3
   L-Histidine → Ammonium + Urocanate  (cytosol)
   Genes: (SM_b21165) or (SMa0306) or (SMc00669)

12. urocanase, EC 4.2.1.49
   H2O + Urocanate → 4-Imidazolone-5-propanoate  (cytosol)
   Genes: SM_b21163

13. imidazolonepropionase, EC 3.5.2.7
   4-Imidazolone-5-propanoate + H2O → N-Formimidoyl-L-glutamate + H+  (cytosol)
   Genes: SM_b21166

14. formimidoylglutamase, EC 3.5.3.8
   N-Formimidoyl-L-glutamate + H+ + H2O → Formamide + L-Glutamate  (cytosol)
   Genes: SM_b21164

Subsystem: Histidine Metabolism